Glycine biosynthesis in Rhizobium johnstonii (strain DSM 114642 / LMG 32736 / 3841) (Rhizobium leguminosarum bv. viciae)

Class: Amino-acid biosynthesis

Sub-pathway: glycine from L-serine
Step 1 of 1: Serine hydroxymethyltransferase, gene glyA (RL1620), UniProt Q1MIU5, EC 2.1.2.1
  (6R)-5,10-methylene-5,6,7,8-tetrahydrofolate + glycine + H2O = (6S)-5,6,7,8-tetrahydrofolate + L-serine [RHEA:15481]
  Cofactors: pyridoxal 5'-phosphate
  Location: Cytoplasm
  Function: Catalyzes the reversible interconversion of serine and glycine with tetrahydrofolate (THF) serving as the one-carbon carrier. This reaction serves as the major source of one-carbon groups required for the biosynthesis of purines, thymidylate, methionine, and other important biomolecules. Also exhibits THF-independent aldolase activity toward beta-hydroxyamino acids, producing glycine and aldehydes, via a retro-aldol mechanism.
  Evidence for the pathway: by sequence model
